Curated chemical-gene interactions, Comparative Toxicogenomics Database
Organism: Danio rerio

The compound affects the expression of mRNA:
- cyc1, sdhc, sod1 (PMID 35218879)

The compound results in decreased activity of protein:
- cat (PMID 35218879)

The compound results in increased expression of mRNA:
- sod2 (PMID 35218879)

Effects on cell and tissue processes:
- the compound affects cellular respiration, in Embryo, Nonmammalian, Mitochondria (PMID 35218879)
- the compound affects embryo development, in Embryo, Nonmammalian (PMID 35218879)
- the compound affects glutathione metabolic process, in Embryo, Nonmammalian (PMID 35218879)
- [the compound affects glutathione metabolic process] which results in increased abundance of Glutathione, in Embryo, Nonmammalian (PMID 35218879)
- the compound affects lipid catabolic process, in Embryo, Nonmammalian (PMID 35218879)
- [the compound affects lipid catabolic process] which results in increased abundance of Malondialdehyde, in Embryo, Nonmammalian (PMID 35218879)
- the compound results in increased locomotion involved in locomotory behavior, in Embryo, Nonmammalian (PMID 35218879)
- the compound affects reactive oxygen species metabolic process, in Embryo, Nonmammalian (PMID 35218879)
- [the compound affects reactive oxygen species metabolic process] which results in increased abundance of Reactive Oxygen Species, in Embryo, Nonmammalian (PMID 35218879)
- the compound affects regulation of mitochondrial membrane potential, in Embryo, Nonmammalian, Mitochondria (PMID 35218879)
- the compound results in decreased succinate dehydrogenase (ubiquinone) activity, in Embryo, Nonmammalian, Mitochondria (PMID 35218879)
- the compound results in increased superoxide dismutase activity, in Embryo, Nonmammalian (PMID 35218879)
- the compound results in decreased ubiquinol-cytochrome-c reductase activity, in Embryo, Nonmammalian, Mitochondria (PMID 35218879)

Compound: fenbuconazole (MeSH C504383)
